iMM904: Taurine Metabolism
Organism: Saccharomyces cerevisiae S288C
1 reaction and 1 gene.

- 2-Oxoglutarate + O2 + Taurine → Aminoacetaldehyde + CO2 + H+ + Sulfite + Succinate in the cytosol. Taurine dioxygenase (EC 1.14.11.17), encoded by JLP1 [YLL057C].